MAGT1: innate immunity interactions
Curated in InnateDB. Organism: Homo sapiens.

EED physically associates with MAGT1 (physical association). anti bait coimmunoprecipitation, epithelial cell, prostate gland, PMID 24457600